Pathway figure: Non-coding RNA Activated by DNA Damage: Review of Its Roles in the Carcinogenesis
Paper: Non-coding RNA Activated by DNA Damage: Review of Its Roles in the Carcinogenesis. Soudeh Ghafouri-Fard, et al. Front Cell Dev Biol. 2021;9:714787. PMC8415109, F3
Candidate Homo sapiens genes, from OCR of the figure and alias matching: NORAD, TRPV4, RHOA, ROCK1, PXN
Candidate Mus musculus genes, from OCR of the figure and alias matching: Norad, Hc, Trpv4, Rhoa, Rock1, Pxn

Caption: A schematic summary of the crosstalk between the RhoA/ROCK1 singling pathway and lncRNA NORAD in gastric cancer. The figure depicts the impact of RhoA/ROCK1 involved in LIMK/cofilin/TRPV4/Ca2+ pathway in gastric cancer. LncRNA NORAD could promote the expression levels of RhoA and ROCK1, and thereby enhancing cell proliferation, migration and invasiveness and reducing cell apoptosis in gastric cancer cells ().
